A biochemical reaction

## Equation
3-Dehydrocarnitine + Acetyl-CoA <=> Acetoacetate + Betaine-CoA

## Compounds
- Acetyl-CoA (C00024, C23H38N7O17P3S)
- Acetoacetate (C00164, C4H6O3)
- 3-Dehydrocarnitine (C02636, C7H14NO3)
- Betaine-CoA (C22906)

This reaction is 3-dehydrocarnitine:acetyl-CoA trimethylamine transferase.
KEGG reaction R13359

## Enzymes
- 3-dehydrocarnitine:acetyl-CoA trimethylamine transferase (EC 2.3.1.317)
